Organism: Homo sapiens

Regulation collected from pathway and interaction resources:
1. RUNX2 (Runt-related transcription factor 2) induces transcription of [this gene product] [TransmiR; PMID 21324897, 26221600]

Target: hsa-miR-3960
Identifier: MIMAT0019337